Organism: Chlorobaculum tepidum (strain ATCC 49652 / DSM 12025 / NBRC 103806 / TLS) (Chlorobium tepidum)

Sub-pathway: L-methionine from S-methyl-5-thio-alpha-D-ribose 1-phosphate
Step 1 of 6: Methylthioribose-1-phosphate isomerase, gene mtnA (CT1816), UniProt Q8KBH1, EC 5.3.1.23
  5-(methylsulfanyl)-alpha-D-ribose 1-phosphate = 5-(methylsulfanyl)-D-ribulose 1-phosphate [RHEA:19989]
  Evidence for the pathway: by sequence model

Pathway: L-methionine biosynthesis via salvage pathway (amino-acid biosynthesis) in Chlorobaculum tepidum (strain ATCC 49652 / DSM 12025 / NBRC 103806 / TLS) (Chlorobium tepidum).
